Regulon: iscR regulon
Species: Pseudomonas aeruginosa PAO1
Database: Abasy Atlas
Regulator gene: PA3815, HTH-type transcriptional regulator

Activated targets (2):
- nfuA (PA1847), hypothetical protein: strong evidence
- PA4615, oxidoreductase: strong evidence

Repressed targets (7):
- hscB (PA3811), co-chaperone HscB: strong evidence
- iscU (PA3813), scaffold protein: strong evidence
- hscA (PA3810), chaperone protein HscA: strong evidence
- iscS (PA3814), cysteine desulfurase: strong evidence
- iscA (PA3812), iron-binding protein IscA: strong evidence
- PA3808, hypothetical protein: strong evidence
- fdx (PA3809), (2Fe-2S) ferredoxin: strong evidence
